BCAS2: innate immunity interactions
Curated in InnateDB. Organism: Homo sapiens.

- SUZ12 physically associates with BCAS2 (physical association). anti bait coimmunoprecipitation, epithelial cell, prostate gland, PMID 24457600